CPD-19787 (cpd36205) in ModelSEED biochemistry

formula C12H13O4R, charge 0; SMILES *C(=O)c1c(O)cc(O)c(CC=C(C)C)c1O

Synonyms: 4-dimethylallyl-acylphloroglucinol; a 2-acyl-4-prenylphloroglucinol

MetaCyc CPD-19787; ChEBI 134371

Formed in:
- DMAPP + CPD-19786 <=> PPi + CPD-19787 (rxn42539)
Consumed in:
- DMAPP + CPD-19787 <=> PPi + CPD-19788 (rxn46607)